# sideroflexin-4
KEGG ortholog K23502
Symbol: SFXN4

[Diseases]
Combined oxidative phosphorylation deficiency (H00891)

[Functional classification]
KEGG Orthology (KO) > Brite Hierarchies > Protein families: genetic information processing > Mitochondrial biogenesis
KEGG Orthology (KO) > Brite Hierarchies > Protein families: signaling and cellular processes > Transporters
Mitochondrial biogenesis > Mitochondrial quality control factors > Regulator of mitochondrial biogenesis > Proteins involved in Fe-S cluster biogenesis
Transporters > Solute carrier family (SLC) > SLC56: Sideroflexin

[Genes in model organisms]
Homo sapiens (human): SFXN4
Mus musculus (house mouse): Sfxn4
Rattus norvegicus (rat): Sfxn4
Danio rerio (zebrafish): sfxn4

[Cross-references]
TC: 2.A.54.1.3

[References]
Zheng H et al. Molecular cloning and characterization of a novel human putative transmembrane protein homologous to mouse sideroflexin associated with sideroblastic anemia. DNA Seq 14:369-73 (2003) PMID:14756423
